Pathway: gluconeogenesis
Organism: Thermotoga maritima (strain ATCC 43589 / DSM 3109 / JCM 10099 / NBRC 100826 / MSB8)

Class: Carbohydrate biosynthesis

Member: Glucose-6-phosphate isomerase, gene pgi (TM_1385), UniProt Q9X1A5, EC 5.3.1.9
  alpha-D-glucose 6-phosphate = beta-D-fructose 6-phosphate [RHEA:11816] PMID:33422670
  Regulation: Optimal activity is achieved when His-310 and Lys-422 are both present to open the sugar ring, and Glu-281 catalyzes the isomerization step (PubMed:33422670). Activity is decreased in the presence of the PGI inhibitor 6-phosphogluconate (PubMed:33422670).
  Location: Cytoplasm
  Evidence for the pathway: by sequence model
